Automatic matches of the figure's words to Homo sapiens gene names (unchecked): MMP2, SMAD2, SRC, TGFBR1, STAT3, VEGFA, MMP9, RHOA, CDC42, EGFR, GSK3B, CTNNB1, ILK, IGFBP2
Automatic matches of the figure's words to Mus musculus gene names (unchecked): Mmp2, Smad2, Src, Tgfbr1, Stat3, Vegfa, Mmp9, Rhoa, Cdc42, Egfr, Gsk3b, Ctnnb1, Ilk, Igfbp2

Caption: MDA-9/Syntenin interacts with a broad spectrum of protein partners and regulates diverse signaling cascades: Following interaction with FAK/SRC complex MDA-9/Syntenin regulates p38MAPK, ultimately regulating MMPs. MDA-9/Syntenin also regulates VEGFA and MMPs via regulating STAT3. MDA-9/Syntenin interacts with EGFR which deregulates the GSK3β/β-Catenin pathway. Also, it interacts with ILK complex regulating IGFBP2 mediated by HIF1α. In addition, MDA-9/Syntenin regulates the TGFβ pathway.
Paper: MDA-9/Syntenin/SDCBP: New insights into a unique multifunctional scaffold protein. Anjan K. Pradhan, et al. Cancer Metastasis Rev. ;39(3):769-781. PMC7487062, F4
Pathway figure: MDA-9/Syntenin/SDCBP: New insights into a unique multifunctional scaffold protein
